Reaction: Malonyl-[acyl-carrier protein] + Palmitoleyl-[acyl-carrier protein] <-> CO2 + Holo-[acyl-carrier protein] + 3-Oxo-oleoyl-[acyl-carrier protein] (SABIO-RK)

Escherichia coli: beta-ketoacyl-acyl-carrier-protein synthase II (EC 2.3.1.179).
  - Malonyl-[acyl-carrier protein] + Palmitoleyl-[acyl-carrier protein] => 3-Oxo-oleoyl-[acyl-carrier protein] + CO2 + Holo-[acyl-carrier protein]; rate law Michaelis-Menten; pH 7.2, 25 °C; concentration(Malonyl-[acyl-carrier protein]) 0.0001 M, Km(Palmitoleyl-[acyl-carrier protein]) 1.7e-05 M, Vmax 0.0001533 mol s^-1 g^-1
Escherichia coli: beta-ketoacyl-acyl-carrier-protein synthase I (EC 2.3.1.41).
  - Malonyl-[acyl-carrier protein] + Palmitoleyl-[acyl-carrier protein] => Holo-[acyl-carrier protein] + CO2 + 3-Oxo-oleoyl-[acyl-carrier protein]; rate law Michaelis-Menten; pH 7.2, 25 °C; concentration(Malonyl-[acyl-carrier protein]) 0.0001 M, Vmax 5.5e-05 mol s^-1 g^-1, Km(Palmitoleyl-[acyl-carrier protein]) 0.000138 M